Integrative figure of molecular mechanism of traditional Chinese medicine (TCM) monomers-loaded exosomes for the treatment of neurodegenerative disease
The biological roles of exosome-encapsulated traditional Chinese medicine monomers in neuronal disorders. Chen Pang, et al. J Pharm Anal. 2025 May;15(5). PMC12146543, F3

Integrative figure of molecular mechanism of traditional Chinese medicine (TCM) monomers-loaded exosomes for the treatment of neurodegenerative disease. (A) Curcumin (Cur) and resveratrol (RSV) encapsulated into exosomes exerted their anti-inflammation functions via weakening the expressions of tumor necrosis factor-β (TNF-β), interferon-γ (IFN-γ), interleukin-6 (IL-6), IL-17, which are associated with the activation of microglia in multiple sclerosis (MS). (B) Berberine (Ber)/palmatine (Pal), Cur, corynoxine-B (Cory-B), and neferine (Nef) encapsulated into naïve exosome or engineered exosomes played neuroprotective roles in Alzheimer's diseases (AD), including anti-inflammation, pro-survival, and pro-autophagy through inhibiting nuclear factor kappa-light-chain-enhancer of activated B cells (NF-κB) and activating protein kinase B (Akt) signaling pathway. (C) Cur or epicatechin gallate (ECG) encapsulated into naïve exosome or engineered exosomes played neuroprotective roles in Parkinson's disease (PD), including anti-apoptosis, anti-mitophagy, and pro-survival via inhibiting reactive oxygen species (ROS) induced apoptosis and putative kinase 1 (PINK)/Parkin mediated autophagy, ultimately depressed α-synuclein aggregation and neurotoxicity in PD conditions. GSK-3β: glycogen synthase kinase-3β; NFT: neurofibrillary tangles; mTOR: mammalian target of rapamycin; ULK: Unc-51 like autophagy activating kinase 1; PI3K: phosphatidylinositol 3-kinase; BECN1: beclin-1; Atg12: autophagy-related 12; LC3-II: microtubule-associated protein-1 light chain 3-II; Ub: ubiquitin; SQSTM1/P62: sequestosome-1; APP: amyloid precursor protein; Bcl-2: B-cell lymphoma-2; Bax: Bcl-2-associated X protein; Cyt c: cytochrome c

Possible Homo sapiens genes, matched automatically to the figure's text: MTOR, BECN1, ATG12, ATG5, HLA-DRB1, MICE, APP, BAX
